Organism: Homo sapiens
Source: UniProt keyword, keyword

Members (32):
113, ERV3-1, ERVFC1, ERVFC1-1, ERVFRD-1, ERVH48-1, ERVK-10, ERVK-11, ERVK-16, ERVK-18, ERVK-19, ERVK-21, ERVK-24, ERVK-25, ERVK-5, ERVK-6, ERVK-7, ERVK-8, ERVK-9, ERVK11-1, ERVK13-1, ERVMER34-1, ERVPABLB-1, ERVS71-1, ERVV-1, ERVV-2, ERVW-1, HERV-K104, HERVK, PEG10, Q9N2J8, Q9N2K0

Category: Transposable element